EC 2.4.99.5: galactosyldiacylglycerol alpha-2,3-sialyltransferase (BRENDA)
Reaction: CMP-N-acetyl-beta-neuraminate + 1,2-diacyl-3-beta-D-galactosyl-sn-glycerol = CMP + 1,2-diacyl-3-[3-(N-acetyl-alpha-D-neuraminyl)-beta-D-galactosyl]-sn-glycerol
Class: Transferases > Glycosyltransferases > Transferring other glycosyl groups
Synonyms: Galbeta-1,4/3-GlcNAcalpha-2,3-(N)-sialyltransferase, sialyltransferase, cytidine monophosphoacetylneuraminate-galactosyldiacylglycerol